Regulator: ZNF598 (zinc finger protein 598, E3 ubiquitin ligase)
Species: Homo sapiens
Database: CollecTRI2
Regulator class: DNA-binding transcription factor
Content: signed links from curated resources and from text mining of abstracts (ExTRI2); counts in brackets are statements of an increase or a decrease

Repressed targets (2):
- RIGI (RNA sensor RIG-I): ExTRI2; PMID 31433974
- YTHDC1 (YTH N6-methyladenosine RNA binding protein C1): ExTRI2; PMID 37784969

Targets with no sign in the literature, given a positive sign by the database's default rules (3):
- RPS20 (ribosomal protein S20): ExTRI2; PMID 29719242
- CXCL8 (C-X-C motif chemokine ligand 8): ExTRI2; PMID 30917308
- CSF2 (colony stimulating factor 2): ExTRI2; PMID 30917308
